Reaction: (9E)-tetradecenoic acid (MNXM1364443) + sn-glycerol 3-phosphate (MNXM66) = 1-(7Z-tetradecenoyl)-sn-glycero-3-phosphate(2-) (MNXM91053) + H2O (WATER)
Mass and charge balanced.
Compounds:
- (9E)-tetradecenoic acid (MNXM1364443; chebi:131381), C14H26O2, charge 0, SMILES CCCC/C=C/CCCCCCCC(=O)O
- sn-glycerol 3-phosphate (MNXM66; chebi:57597), C3H7O6P, charge -2, SMILES O=P([O-])([O-])OC[C@H](O)CO
- 1-(7Z-tetradecenoyl)-sn-glycero-3-phosphate(2-) (MNXM91053; chebi:234301), C17H31O7P, charge -2, SMILES CCCCCC/C=C\CCCCCC(=O)OC[C@@H](O)COP(=O)([O-])[O-]
- H2O (WATER; mnx:WATER), H2O, charge 0, SMILES [H]O[H]

The same reaction in each source database:
- BiGG: Glycerol 3-phosphate + H+ + Tetradecenoate (n-C14:1) = 1-tetradec-7-enoyl-sn-glycerol 3-phosphate + H2O H2O
- VMH: Water + 1-tetradec-7-enoyl-sn-glycerol 3-phosphate => h + Glycerol 3-phosphate + tetradecenoate (n-C14:1)

Names: Lysophospholipase L1 (2-acylglycerophosphotidate, n-C14:1) (periplasm); lysophospholipase
EC numbers: 3.1.1.5 (lysophospholipase)
Source identifiers: BiGG LPLIPAL1A141pp, VMH LPLIPAL1A141
MetaNetX MNXR101143
